a) Schematic representation of the CYP3A4-, CYP3A5- and UGT-catalyzed metabolic pathway for MDZ
Dynamically simulating the interaction of midazolam and the CYP3A4 inhibitor itraconazole using individual coupled whole-body physiologically-based pharmacokinetic (WB-PBPK) models. Michaela Vossen, et al. Theor Biol Med Model. 2007;4:13-13. PMC1853074, F1

a) Schematic representation of the CYP3A4-, CYP3A5- and UGT-catalyzed metabolic pathway for MDZ. The percentages of the administered MDZ dose which are excreted in the urine within 24 hours [11,12] are given below the compounds. Abbreviations: MDZ, midazolam; 1OH-MDZ, 1-hydroxymidazolam; 4OH-MDZ, 4-hydroxymidazolam; 1,4-di-OH-MDZ, 1,4-dihydroxymidazolam; 1OH-MDZ-Glu, 1-hydroxymidazolam glucuronide; 1,4-di-OH-MDZ-Glu, 1,4-dihydroxymidazolam glucuronide; 4-OH-MDZ-Glu, 4-hydroxymidazolam glucuronide; UGT, uridine diphosphate-glucuronosyl-transferase. b) Schematic representation of the simplified metabolic pathway for MDZ used in the coupled model approach.

Text mining of the figure suggests these Homo sapiens genes: CYP3A4, CYP3A5, TBXAS1
